# ANOPHTHALMIA AND PULMONARY HYPOPLASIA
Organism: Homo sapiens
Source: DisGeNet, disease

Members (2):
- RARB, STRA6